MNXR173024: prostaglandin-endoperoxide synthase

Reaction: Reduced acceptor + (5Z,8Z,11Z,14Z)-eicosatetraenoate + 2 O2 = prostaglandin H2 + Acceptor + H2O
Not balanced or not checked.
Compounds:
- Reduced acceptor (MNXM1102420; sabiorkM:3063)
- (5Z,8Z,11Z,14Z)-eicosatetraenoate (MNXM1107770; chebi:32395), C20H31O2, charge -1, SMILES CCCCC/C=C\C/C=C\C/C=C\C/C=C\CCCC(=O)[O-]
- O2 (MNXM735438; chebi:15379), O2, charge 0, SMILES O=O
- prostaglandin H2 (MNXM730289; chebi:57405), C20H31O5, charge -1, SMILES CCCCC[C@H](O)/C=C/[C@@H]1[C@@H](C/C=C\CCCC(=O)[O-])[C@@H]2C[C@H]1OO2
- Acceptor (MNXM8975; keggC:C00028)
- H2O (WATER; mnx:WATER), H2O, charge 0, SMILES [H]O[H]
EC numbers: 1.14.99.1 (prostaglandin-endoperoxide synthase)

The same reaction in each source database:
- SABIO-RK 1747: 2 O2 + Arachidonate + Reduced acceptor = H2O + Acceptor + Prostaglandin H2
